A compound

Properties
Formula: C14H16N2O8
Exact mass: 340.0907
Mol weight: 340.28

Classification
Phytochemical compounds > Amino acid related compounds > Betalains > Betaxanthins

This compound is Vulgaxanthin-II.
KEGG compound C08569

Cross-references
CAS: 1047-87-6
PubChem: 10762
KNApSAcK: C00001608
NIKKAJI: J410.718G
